# hsa-miR-1260b

Organism: Homo sapiens
Source: miRTarBase
Content: experimentally tested microRNA to target interactions; genes are those of the organism named

Repressed targets with strong evidence (3):
- SFRP1 (secreted frizzled related protein 1): Luciferase reporter assay, qRT-PCR, Western blot (site ccucgGGUGGGGUGGGAg, gcuagGGCCAAGGUGGGAu); Luciferase reporter assay, Western blot (site GGC-GGUGGGA); PMID 23591200, 24504368
- DKK2 (dickkopf Wnt signaling pathway inhibitor 2): Luciferase reporter assay, qRT-PCR, Western blot (site uguccaauauauGUGGGAa); PMID 23591200
- SMAD4 (SMAD family member 4): Luciferase reporter assay, qRT-PCR, Western blot (site cgGGGAGUAGAUCGUGGGAu); Luciferase reporter assay, Western blot (site GG-GUAG-UGUGGGA); PMID 23591200, 24504368

Weak evidence from CLASH, PMID 23622248 (118):
- ACAT1 (acetyl-CoA acetyltransferase 1)
- ALDOA (aldolase, fructose-bisphosphate A)
- APBB2 (amyloid beta precursor protein binding family B member 2)
- APLP2 (amyloid beta precursor like protein 2)
- APP (amyloid beta precursor protein)
- ATAD1 (ATPase family AAA domain containing 1)
- ATP5MC3 (ATP synthase membrane subunit c locus 3)
- BZW1 (basic leucine zipper and W2 domains 1)
- CCT7 (chaperonin containing TCP1 subunit 7)
- CD276 (CD276 molecule)
- CD81 (CD81 molecule)
- CDCA4 (cell division cycle associated 4)
- CDKN1A (cyclin dependent kinase inhibitor 1A)
- CDKN1B (cyclin dependent kinase inhibitor 1B)
- CKB (creatine kinase B)
- CLCN2 (chloride voltage-gated channel 2)
- COPA (coat protein complex I subunit alpha)
- CRK (CRK proto-oncogene, adaptor protein)
- CTPS1 (CTP synthase 1)
- DDX3Y (DEAD-box helicase 3 Y-linked)
- DHCR7 (7-dehydrocholesterol reductase)
- DHX30 (DExH-box helicase 30)
- DNMT1 (DNA methyltransferase 1)
- EEF1A1 (eukaryotic translation elongation factor 1 alpha 1)
- EIF4G1 (eukaryotic translation initiation factor 4 gamma 1)
- ENO1 (enolase 1)
- EPHB4 (EPH receptor B4)
- FRAT2 (FRAT regulator of Wnt signaling pathway 2)
- FUS (FUS DNA/RNA binding protein)
- G3BP1 (G3BP stress granule assembly factor 1)
- GATAD2B (GATA zinc finger domain containing 2B)
- GPAT4 (glycerol-3-phosphate acyltransferase 4)
- GTF3C1 (general transcription factor IIIC subunit 1)
- HIPK1 (homeodomain interacting protein kinase 1)
- HLX (H2.0 like homeobox)
- HNRNPA1 (heterogeneous nuclear ribonucleoprotein A1)
- HNRNPA2B1 (heterogeneous nuclear ribonucleoprotein A2/B1)
- HNRNPA3 (heterogeneous nuclear ribonucleoprotein A3)
- HNRNPK (heterogeneous nuclear ribonucleoprotein K)
- HOXD13 (homeobox D13)
- ICMT (isoprenylcysteine carboxyl methyltransferase)
- IDH2 (isocitrate dehydrogenase (NADP(+)) 2)
- JMJD6 (jumonji domain containing 6, arginine demethylase and lysine hydroxylase)
- KCNK13 (potassium two pore domain channel subfamily K member 13)
- KIF1C (kinesin family member 1C)
- LGALS3BP (galectin 3 binding protein)
- LNPK (lunapark, ER junction formation factor)
- MCM3 (minichromosome maintenance complex component 3)
- MCM7 (minichromosome maintenance complex component 7)
- MDN1 (midasin AAA ATPase 1)
- MFN2 (mitofusin 2)
- MRPL24 (mitochondrial ribosomal protein L24)
- MTCH1 (mitochondrial carrier 1)
- MTCL3 (MTCL family member 3)
- MYO5C (myosin VC)
- MYORG (myogenesis regulating glycosidase)
- NBPF15 (NBPF member 15)
- NCAPG2 (non-SMC condensin II complex subunit G2)
- NFE2L1 (NFE2 like bZIP transcription factor 1)
- NOL8 (nucleolar protein 8)
- NSUN2 (NOP2/Sun RNA methyltransferase 2)
- NUP43 (nucleoporin 43)
- OGG1 (8-oxoguanine DNA glycosylase)
- OTUD5 (OTU deubiquitinase 5)
- PARP4 (poly(ADP-ribose) polymerase family member 4)
- PDHB (pyruvate dehydrogenase E1 subunit beta)
- PHF5A (PHD finger protein 5A)
- PKM (pyruvate kinase M1/2)
- PLOD2 (procollagen-lysine,2-oxoglutarate 5-dioxygenase 2)
- POLR2A (RNA polymerase II subunit A)
- PPIAL4A (peptidylprolyl isomerase A like 4A)
- PRC1 (protein regulator of cytokinesis 1)
- PRKAR2A (protein kinase cAMP-dependent type II regulatory subunit alpha)
- PRMT3 (protein arginine methyltransferase 3)
- PSAT1 (phosphoserine aminotransferase 1)
- PTPRF (protein tyrosine phosphatase receptor type F)
- RAB5IF (RAB5 interacting factor)
- RAN (RAN, member RAS oncogene family)
- RBMXL1 (RBMX like 1)
- RETREG1 (reticulophagy regulator 1)
- RPE (ribulose-5-phosphate-3-epimerase)
- RPL10A (ribosomal protein L10a)
- RPL3 (ribosomal protein L3)
- RPL36A (ribosomal protein L36a)
- RPL4 (ribosomal protein L4)
- RPS15 (ribosomal protein S15)
- RPS6 (ribosomal protein S6)
- RPS7 (ribosomal protein S7)
- SCP2 (sterol carrier protein 2)
- SEC61G (SEC61 translocon subunit gamma)
- SET (SET nuclear proto-oncogene)
- SETDB1 (SET domain bifurcated histone lysine methyltransferase 1)
- SF3B1 (splicing factor 3b subunit 1)
- SLC25A3 (solute carrier family 25 member 3)
- SLC39A8 (solute carrier family 39 member 8)
- SLC3A2 (solute carrier family 3 member 2)
- SLC7A1 (solute carrier family 7 member 1)
- SMARCE1 (SWI/SNF related BAF chromatin remodeling complex subunit E1)
- SMOC1 (SPARC related modular calcium binding 1)
- SNF8 (SNF8 subunit of ESCRT-II)
- SP3 (Sp3 transcription factor)
- STMN3 (stathmin 3)
- TARDBP (TAR DNA binding protein)
- TGIF2 (TGFB induced factor homeobox 2)
- TLE3 (TLE family member 3, transcriptional corepressor)
- TMEM167A (transmembrane protein 167A)
- TMEM59 (transmembrane protein 59)
- TRIM27 (tripartite motif containing 27)
- TSPYL1 (TSPY like 1)
- TUFM (Tu translation elongation factor, mitochondrial)
- UGT8 (UDP glycosyltransferase 8)
- USP12 (ubiquitin specific peptidase 12)
- USP5 (ubiquitin specific peptidase 5)
- VCPIP1 (valosin containing protein interacting protein 1)
- WDR62 (WD repeat domain 62)
- ZNF101 (zinc finger protein 101)
- ZNF233 (zinc finger protein 233)
- ZNF829 (zinc finger protein 829)

Weak evidence from HITS-CLIP, PMID 19536157 (19):
CCDC152, DHCR24, ESM1, FCMR, GTPBP4, LRSAM1, MAFK, MN1, NUP98, PIGR, PPP1R12C, PRKAB1, PRKRIP1, PXMP4, RNF150, SORBS3, STUM, TFDP2, TRUB2

Weak evidence from HITS-CLIP, PMID 23313552 (13):
- AIFM2 (AIF family member 2, ferroptosis suppressor)
- BACH1 (BTB domain and CNC homolog 1)
- CSNK2A1 (casein kinase 2 alpha 1)
- MRPL37 (mitochondrial ribosomal protein L37)
- NSUN4 (NOP2/Sun RNA methyltransferase 4)
- ORAI2 (ORAI calcium release-activated calcium modulator 2)
- RAB19 (RAB19, member RAS oncogene family)
- SELENOI (selenoprotein I)
- SLC27A1 (solute carrier family 27 member 1)
- STK38 (serine/threonine kinase 38)
- TEF (TEF transcription factor, PAR bZIP family member)
- TSC22D2 (TSC22 domain family member 2)
- TXK (TXK tyrosine kinase)

Weak evidence from HITS-CLIP, PMID 23824327 (63):
- ABHD2 (abhydrolase domain containing 2, acylglycerol lipase)
- ABI2 (abl interactor 2)
- ADK (adenosine kinase)
- AMER3 (APC membrane recruitment protein 3)
- ANGPTL7 (angiopoietin like 7)
- ATF6B (activating transcription factor 6 beta)
- CAPN13 (calpain 13)
- CAPN7 (calpain 7)
- CCDC174 (coiled-coil domain containing 174)
- CD200 (CD200 molecule)
- CISD1 (CDGSH iron sulfur domain 1)
- CNNM2 (cyclin and CBS domain divalent metal cation transport mediator 2)
- DNAH10OS (dynein axonemal heavy chain 10 opposite strand)
- ELAVL3 (ELAV like RNA binding protein 3)
- EMC7 (ER membrane protein complex subunit 7)
- ENPP5 (ectonucleotide pyrophosphatase/phosphodiesterase family member 5)
- ERGIC1 (endoplasmic reticulum-golgi intermediate compartment 1)
- EZH2 (enhancer of zeste 2 polycomb repressive complex 2 subunit)
- FPR1 (formyl peptide receptor 1)
- GAN (gigaxonin)
- GAPVD1 (GTPase activating protein and VPS9 domains 1)
- GSTCD (glutathione S-transferase C-terminal domain containing)
- IFT38 (intraflagellar transport 38)
- IKZF2 (IKAROS family zinc finger 2)
- IP6K1 (inositol hexakisphosphate kinase 1)
- KANSL3 (KAT8 regulatory NSL complex subunit 3)
- KLF7 (KLF transcription factor 7)
- LHFPL2 (LHFPL tetraspan subfamily member 2)
- LMAN1 (lectin, mannose binding 1)
- LMX1B (LIM homeobox transcription factor 1 beta)
- MCU (mitochondrial calcium uniporter)
- METTL16 (methyltransferase 16, RNA N6-adenosine)
- MEX3A (mex-3 RNA binding family member A)
- MGST3 (microsomal glutathione S-transferase 3)
- MTA3 (metastasis associated 1 family member 3)
- NDNF (neuron derived neurotrophic factor)
- NNT (nicotinamide nucleotide transhydrogenase)
- ORMDL2 (ORMDL sphingolipid biosynthesis regulator 2)
- PHETA2 (PH domain containing endocytic trafficking adaptor 2)
- PI4K2B (phosphatidylinositol 4-kinase type 2 beta)
- POLR3D (RNA polymerase III subunit D)
- POLR3G (RNA polymerase III subunit G)
- PPP1R3D (protein phosphatase 1 regulatory subunit 3D)
- PURA (purine rich element binding protein A)
- RABIF (RAB interacting factor)
- RCAN3 (regulator of calcineurin 3)
- RESF1 (retroelement silencing factor 1)
- RIPOR2 (RHO family interacting cell polarization regulator 2)
- RRM2 (ribonucleotide reductase regulatory subunit M2)
- SLC2A9 (solute carrier family 2 member 9)
- SLC35E4 (solute carrier family 35 member E4)
- SPAG16 (sperm associated antigen 16)
- SPIN3 (spindlin family member 3)
- TAF8 (TATA-box binding protein associated factor 8)
- TLNRD1 (talin rod domain containing 1)
- TMEM181 (transmembrane protein 181)
- TXNRD3 (thioredoxin reductase 3)
- VIPR1 (vasoactive intestinal peptide receptor 1)
- WDFY2 (WD repeat and FYVE domain containing 2)
- ZCCHC24 (zinc finger CCHC-type containing 24)
- ZNF207 (zinc finger protein 207)
- ZNF500 (zinc finger protein 500)
- ZNF507 (zinc finger protein 507)

Weak evidence from HITS-CLIP, PMID 27418678 (1):
- CACNA1A (calcium voltage-gated channel subunit alpha1 A)

Weak evidence from PAR-CLIP, PMID 20371350 (11):
- SCD (stearoyl-CoA desaturase)
- TRPM3 (transient receptor potential cation channel subfamily M member 3)
- E2F3 (E2F transcription factor 3)
- SLC31A1 (solute carrier family 31 member 1)
- MKNK2 (MAPK interacting serine/threonine kinase 2)
- KIF21A (kinesin family member 21A)
- WBP11 (WW domain binding protein 11)
- KIF3A (kinesin family member 3A)
- PRNP (prion protein (Kanno blood group))
- ZNF367 (zinc finger protein 367)
- GCC1 (GRIP and coiled-coil domain containing 1)

Weak evidence from PAR-CLIP, PMID 21572407 (11):
ARHGEF26, BCAS4, CEP89, KRABD4, LCLAT1, MIS18A, OSBPL1A, PRDM4, TIMM8A, TOMM20, ZC3H12C

Weak evidence from PAR-CLIP, PMID 22012620 (15):
ACKR5, AMDHD2, BRD7, CMTM6, HLA-DOB, KIFC1, MCFD2, PALM2AKAP2, RPS27, SKIDA1, SLC25A42, TMED3, TNFSF14, UNC119B, VPS4A

Weak evidence from PAR-CLIP, PMID 22291592 (3):
SLC1A5, ARL6IP6, GABRB1

Weak evidence from PAR-CLIP, PMID 23446348 (3):
F2 RSL1D1 TNK2

Weak evidence from PAR-CLIP, PMID 23592263 (10):
GNPNAT1 BTG2 UNC13A NUFIP2 CNNM4 ZNF618 REL SLC7A5 L2HGDH AUTS8

Weak evidence from PAR-CLIP, PMID 24398324 (1):
C3orf38

Weak evidence from PAR-CLIP, PMID 26701625 (2):
- LMNB2 (lamin B2)
- RUSF1 (RUS family member 1)

Weak evidence from PAR-CLIP, PMID 27292025 (2):
- CERT1 (ceramide transporter 1)
- NUDT9 (nudix hydrolase 9)
